Consequences of IDH1/2-related cancer metabolism for redox homeostasis
2-Hydroxyglutarate in Cancer Cells. Petr Ježek. Antioxid Redox Signal.  November 1, 2020;33(13):903-926. PMC7533892, F3

Consequences of IDH1/2-related cancer metabolism for redox homeostasis. A simplified scheme demonstrates the pro-oxidant character of reductive reactions of IDH1 and IDH2. Retarded electron (e−) transfer via the respiratory chain complexes CI, CIII, and retarded turnover of cytochrome c, together with feedback inhibition of proton pumping by the inhibited ATP-synthase with r-2HG (hypothetically also in humans) are the main inducers of elevated superoxide (O2•−) formation. In particular, a high NADH/NAD+ ratio leads to superoxide formation at the flavin IF site of Complex I (not shown). Superoxide is dismuted by the matrix MnSOD/SOD2 and intermembrane space or cytosolic CuZnSOD/SOD1 (data not shown) into H2O2, the most prominent ROS. High ROS formation within the mitochondrial matrix depletes GSH, which requires NADPH for its synthesis. As a result, NADPH is instead depleted or rapidly diminished. The oxidated mitochondrial ROS equilibrium is spread toward the cytosol. Also, fast tumor growth contributes to depletion of cytosolic NADPH. Its pool is regenerated when cytosolic NAPDH is supplied by two PPP enzymes, G6PDH and 6PGDH but consumed again by the constitutively active NADPH oxidase NOX4 that produces H2O2 directly. Both r-2HG and s-2HG can stimulate not only the NRF2-reprogrammed elevated antioxidant defense that attenuates the cytosolic but also mitochondrial oxidative stress. Nevertheless, ROS being elevated even transiently can evoke the activation of redox-sensitive kinases, besides oxidizing DNA and mtDNA. 6PGDH, 6-phosphogluconate dehydrogenase; G6PDH, glucose-6-phosphate dehydrogenase; GSH, reduced glutathione; H2O2, hydrogen peroxide; mtDNA, mitochondrial DNA; NOX4, NADPH oxidase isoform 4; NRF2, nuclear factor erythroid 2-related factor; PPP, pentose phosphate pathway; ROS, reactive oxygen species; SOD, superoxide dismutase.

Automatic matches of the figure's words to Homo sapiens gene names (unchecked): MDH1, IDH1, NOX4, ME1, NNT, C3, SIRT3, IDH2, ME2
Automatic matches of the figure's words to Mus musculus gene names (unchecked): Mdh1, Idh1, Nox4, ci, Nnt, C3, Apk, Sirt3, fa, Idh2, Me2
